Reaction: H2O + Glu-Gly-Arg-p-nitroanilide <-> 4-Nitroaniline + Glu-Gly-Arg (SABIO-RK)

Homo sapiens: trypsin (EC 3.4.21.4). Source: Inhibition of serine proteinases plasmin, trypsin, subtilisin A, cathepsin G, and elastase by LEKTI: a kinetic analysis (PMID 12667078).
  H2O + Glu-Gly-Arg-p-nitroanilide => 4-Nitroaniline + Glu-Gly-Arg; rate law Michaelis-Menten; pH 7.4, 25 °C; Km(Glu-Gly-Arg-p-nitroanilide) 0.000485 ± 2.9e-05 M, Vmax 4.5e-05 ± 1.167e-06 mol s^-1 g^-1, concentration(Glu-Gly-Arg-p-nitroanilide) 0.0001 to 0.001 M, concentration(unknown compound) 5e-08 M
Homo sapiens: trypsin (EC 3.4.21.4), SPINK5 (Q9NQ38). Source: Inhibition of serine proteinases plasmin, trypsin, subtilisin A, cathepsin G, and elastase by LEKTI: a kinetic analysis (PMID 12667078).
  Glu-Gly-Arg-p-nitroanilide + H2O => 4-Nitroaniline + Glu-Gly-Arg; inhibited by LEKTI; rate law Noncompetitive inhibition; pH 7.4, 25 °C; concentration(Glu-Gly-Arg-p-nitroanilide) 0.0001 to 0.001 M, Vmax 3.833e-05 ± 6.667e-07 mol s^-1 g^-1, concentration(unknown compound) 5e-08 M, Km(Glu-Gly-Arg-p-nitroanilide) 0.00048 ± 1.7e-05 M, Ki(LEKTI) 7.31e-07 ± 7.2e-08 M, concentration(LEKTI) 1.2e-07 M
  Glu-Gly-Arg-p-nitroanilide + H2O => 4-Nitroaniline + Glu-Gly-Arg; inhibited by LEKTI; rate law Noncompetitive inhibition; pH 7.4, 25 °C; Ki(LEKTI) 8.49e-07 ± 5.5e-08 M, Vmax 2.667e-05 ± 8.333e-07 mol s^-1 g^-1, concentration(LEKTI) 5e-07 M, Km(Glu-Gly-Arg-p-nitroanilide) 0.000472 ± 3.4e-05 M, concentration(unknown compound) 5e-08 M, concentration(Glu-Gly-Arg-p-nitroanilide) 0.0001 to 0.001 M
  H2O + Glu-Gly-Arg-p-nitroanilide => Glu-Gly-Arg + 4-Nitroaniline; inhibited by LEKTI